CellML model, repository ModelEngineering/ExplorerSB: A Model for the Dynamics of Serum Prostate-Specific Antigen as a Marker for Cancerous Growth

Publication: PMID 11395397

This CellML model runs in both OpenCell and COR, the units are consistent and parameter values for constants have been set to LuCaP23.1 from table 1. The general shape of the simulation output seems correct (figure 1), however the scale is not the same as the figure in the published paper.
ABSTRACT: Prostate-specific antigen (PSA) is an enzyme produced by both normal and cancerous prostate epithelial cells. Although PSA is the most widely used serum marker to detect and follow patients with prostatic adenocarcinoma, there are certain anomalies in the values of serum levels of PSA that are not understood. We developed a mathematical model for the dynamics of serum levels of PSA as a function of the tumor volume. Our model results show good agreement with experimental observations and provide an explanation for the existence of significant prostatic tumor mass despite a low-serum PSA. This result can be very useful in enhancing the use of serum PSA levels as a marker for cancer growth.
The original paper is cited below:
A Quantitative Model for the Dynamics of Serum Prostate-Specific Antigen as a Marker for Cancerous Growth, Kristin R. Swanson, Lawrence D. True, Daniel W. Lin, Kent R. Buhler, Robert Vessella, and James D. Murray, 2001, American Journal of Pathology, 158, 2195-2199. PubMed ID: 11395397

Component serum_PSA_dynamics
  values: p = 0 ng per mm3, Vo = 20 mm3, Vh = 0 mm3, beta_h = 0 ng per mm3 per day, beta_c = 1.721 ng per mm3 per day, gamma = 1.2896 per day, rho = 0.0655 per day
  d(p)/dtime = 1 * beta_h * Vh + 1 * beta_c * Vc - gamma * p
  Vc = Vo * exp(rho * time)